Category: NALCN channel complex subunits
Organism: Homo sapiens
Source: HGNC, mainclass

Members (4):
- NALCN, NALF1, UNC79, UNC80